Organism: Beijerinckia indica subsp. indica (strain ATCC 9039 / DSM 1715 / NCIMB 8712)

Member: 8-amino-7-oxononanoate synthase, gene Bind_0814, UniProt B2IH50, EC 2.3.1.47
  6-carboxyhexanoyl-[ACP] + L-alanine + H(+) = (8S)-8-amino-7-oxononanoate + holo-[ACP] + CO2 [RHEA:42288]
  Cofactors: pyridoxal 5'-phosphate

Sub-pathway: biotin from 7,8-diaminononanoate
Step 2 of 2: Biotin synthase, gene bioB (Bind_0535), UniProt B2IEZ6, EC 2.8.1.6
  (4R,5S)-dethiobiotin + (sulfur carrier)-SH + 2 reduced [2Fe-2S]-[ferredoxin] + 2 S-adenosyl-L-methionine = (sulfur carrier)-H + biotin + 2 5'-deoxyadenosine + 2 L-methionine + 2 oxidized [2Fe-2S]-[ferredoxin] [RHEA:22060]
  Cofactors: [4Fe-4S] cluster, [2Fe-2S] cluster
  Function: Catalyzes the conversion of dethiobiotin (DTB) to biotin by the insertion of a sulfur atom into dethiobiotin via a radical-based mechanism.
  Evidence for the pathway: by sequence model

Pathway: biotin biosynthesis (cofactor biosynthesis) in Beijerinckia indica subsp. indica (strain ATCC 9039 / DSM 1715 / NCIMB 8712).
